Relations of Homo sapiens thymidine in Recon X, through Pathway Commons
These relations were computed from reaction records, so a cited paper may support only one of the underlying steps.

thymidine is produced from 2-deoxy-D-ribofuranose 1-phosphate(2-) [PMID 718961, 1590793, 7028324, 7284378, 9693094, 14725767]; dTMP [PMID 4291247, 10899995]; thymine [PMID 718961, 1590793, 7028324, 7284378, 9693094, 14725767].
thymidine is used to produce 2-deoxy-D-ribofuranose 1-phosphate(2-) [PMID 718961, 1590793, 7028324, 7284378, 9693094, 14725767]; dTMP [PMID 9342341, 12535661]; thymine [PMID 718961, 1590793, 7028324, 7284378, 9693094, 14725767].
thymidine reacts with hydrogenphosphate [PMID 718961, 1590793, 7028324, 7284378, 9693094, 14725767].